T-3364366 Targets the Desaturase Domain of Delta-5 Desaturase with Nanomolar Potency and a Multihour Residence Time
T-3364366 Targets the Desaturase Domain of Delta-5 Desaturase with Nanomolar Potency and a Multihour Residence Time. Ikuo Miyahisa, et al. ACS Med Chem Lett. 2016 Sep 8;7(9):868-872. PMC5018866, SF1

. Major Metabolic Pathway of Long-Chain Polyunsaturated Fatty Acids in Vertebrates.
